Organism: Burkholderia vietnamiensis (strain G4 / LMG 22486) (Burkholderia cepacia (strain R1808))

Member: 2-dehydro-3-deoxyphosphooctonate aldolase, gene kdsA (Bcep1808_2187), UniProt A4JFY6, EC 2.5.1.55
  D-arabinose 5-phosphate + phosphoenolpyruvate + H2O = 3-deoxy-alpha-D-manno-2-octulosonate-8-phosphate + phosphate [RHEA:14053]
  Location: Cytoplasm
  Evidence for the pathway: by sequence model
Member: 3-deoxy-manno-octulosonate cytidylyltransferase, gene kdsB (Bcep1808_2640), UniProt A4JH79, EC 2.7.7.38
  3-deoxy-alpha-D-manno-oct-2-ulosonate + CTP = CMP-3-deoxy-beta-D-manno-octulosonate + diphosphate [RHEA:23448]
  Location: Cytoplasm
  Function: Activates KDO (a required 8-carbon sugar) for incorporation into bacterial lipopolysaccharide in Gram-negative bacteria.
  Evidence for the pathway: by sequence model

Pathway: lipopolysaccharide biosynthesis (bacterial outer membrane biogenesis) in Burkholderia vietnamiensis (strain G4 / LMG 22486) (Burkholderia cepacia (strain R1808)).
